EC 1.11.1.19: dye decolorizing peroxidase (BRENDA) (part 4 of 7)

Uchida, T.; Sasaki, M.; Tanaka, Y.; Ishimori, K. A dye-decolorizing peroxidase from Vibrio cholerae (2015), Biochemistry, 54, 6610-6621 .
Organisms: Vibrio cholerae
Protein: VC_2145 (Q9KQ59)
Substrates and products: 2,2'-azino-bis(3-ethylbenzothiazoline-6-sulfonic acid) + H2O2 -> ?; guaiacol + H2O2 + H+ -> ?; Reactive Blue 19 + H2O2 + H+ -> ?
KM: 0.01 mM for guaiacol (at pH 8.0 and 25°C); 0.05 mM for Reactive Blue 19 (at pH 8.0 and 25°C); 0.18 mM for 2,2'-azino-bis(3-ethylbenzothiazoline-6-sulfonic acid) (at pH 8.0 and 25°C)
kcat: 0.027 s-1 for guaiacol (at pH 8.0 and 25°C); 1.3 s-1 for Reactive Blue 19 (at pH 8.0 and 25°C); 500 s-1 for 2,2'-azino-bis(3-ethylbenzothiazoline-6-sulfonic acid) (at pH 8.0 and 25°C)
kcat/KM: 26 mM-1 s-1 for Reactive Blue 19 (at pH 8.0 and 25°C)
Subunits: homodimer (2 * 35000, SDS-PAGE)
Molecular weight: 70000 Da (gel filtration)
pH optimum: 4
Crystal structure: sitting drop vapor diffusion method, using 0.2 M potassium thiocyanate and 20% (w/v) PEG 3000
Cloning: expressed in Escherichia coli BL21(DE3) cells
Purification: HisTrap column chromatography and Superdex 200 gel filtration
Names used: dye-decolorizing peroxidase; DyP

Bouacem, K.; Rekik, H.; Jaouadi, N.Z.; Zenati, B.; Kourdali, S.; El Hattab, M.; Badis, A.; Annane, R.; Bejar, S.; Hacene, H.; Bouanane-Darenfed, A.; Jaouadi, B. Purification and characterization of two novel peroxidases from the dye-decolorizing fungus Bjerkandera adusta strain CX-9 (2017), Int. J. Biol. Macromol., 106, 636-646 .
Organisms: Bjerkandera adusta, Bjerkandera adusta CX-9
Natural substrates and products: Reactive Blue 5 + H2O2 -> phthalate + 2,2'-disulfonyl azobenzene + 3-((4-amino-6-chloro-1,3,5-triazin-2-yl)amino)benzenesulfonate + H2O [Bjerkandera adusta]
Substrates and products: 2,2'-azino-bis(3-ethylbenzothiazoline-6-sulfonic acid) + H2O2 + H+ -> ? (65% activity compared to 2,4-dichlorophenol) [Bjerkandera adusta, Bjerkandera adusta CX-9]; 2,2'-azino-bis(3-ethylbenzothiazoline-6-sulfonic acid) + H2O2 + H+ -> oxidized 2,2'-azino-bis(3-ethylbenzothiazoline-6-sulfonic acid) + H2O (65% activity compared to 2,6-dimethoxyphenol) [Bjerkandera adusta]; 2,2'-azino-bis(3-ethylbenzothiazoline-6-sulfonic acid) + H2O2 + H+ -> oxidized 2,2'-azino-bis(3-ethylbenzothiazoline-6-sulfonic acid) + H2O (82% activity compared to 2,4-dichlorophenol) [Bjerkandera adusta]; 2,4,5-trichlorophenol + H2O2 + H+ -> ? (31% activity compared to 2,4-dichlorophenol) [Bjerkandera adusta]; 2,4,5-trichlorophenol + H2O2 + H+ -> oxidized 2,4,5-trichlorophenol + (60% activity compared to 2,6-dimethoxyphenol) [Bjerkandera adusta]; 2,4,5-trichlorophenol + H2O2 + H+ -> oxidized 2,4,5-trichlorophenol + H2O (31% activity compared to 2,4-dichlorophenol) [Bjerkandera adusta]; 2,4,5-trichlorophenol + H2O2 + H+ -> oxidized 2,4,5-trichlorophenol + H2O (64% activity compared to 2,6-dimethoxyphenol) [Bjerkandera adusta]; 2,4-dichlorophenol + H2O2 + H+ -> ? (100% activity) [Bjerkandera adusta]; 2,4-dichlorophenol + H2O2 + H+ -> oxidized 2,4-dichlorophenol + H2O (100% activity with 2,4-dichlorophenol, 88% activity with H2O2) [Bjerkandera adusta]; 2,4-dichlorophenol + H2O2 + H+ -> oxidized 2,4-dichlorophenol + H2O (70% activity compared to 2,6-dimethoxyphenol) [Bjerkandera adusta]; 2,6-dichlorophenol + H2O2 + H+ -> ? (69% activity compared to 2,4-dichlorophenol) [Bjerkandera adusta]; 2,6-dichlorophenol + H2O2 + H+ -> oxidized 2,6-dichlorophenol + H2O (69% activity compared to 2,4-dichlorophenol) [Bjerkandera adusta]; 2,6-dichlorophenol + H2O2 + H+ -> oxidized 2,6-dichlorophenol + H2O (66% activity compared to 2,6-dimethoxyphenol) [Bjerkandera adusta]; 2,6-dimethoxyphenol + H2O2 + H+ -> ? (75% activity compared to 2,4-dichlorophenol) [Bjerkandera adusta]; 2,6-dimethoxyphenol + H2O2 + H+ -> oxidized 2,6-dimethoxyphenol + H2O (75% activity compared to 2,4-dichlorophenol) [Bjerkandera adusta]; 2,6-dimethoxyphenol + H2O2 + H+ -> oxidized 2,6-dimethoxyphenol + H2O (100% activity with 2,6-dimethoxyphenol, 95% activity with H2O2) [Bjerkandera adusta]; 2-dianisidine + H2O2 + H+ -> oxidized 2-dianisidine + H2O (85% activity compared to 2,4-dichlorophenol) [Bjerkandera adusta]; 2-dianisidine + H2O2 + H+ -> oxidized 2-dianisidine + H2O (91% activity compared to 2,6-dimethoxyphenol) [Bjerkandera adusta]; 4-chlorophenol + H2O2 + H+ -> oxidized 4-chlorophenol + H2O (25% activity compared to 2,6-dimethoxyphenol) [Bjerkandera adusta]; Acid Blue 158 + H2O2 + H+ -> oxidized Acid Blue 158 + H2O [Bjerkandera adusta]; Acid Blue 158 + H2O2 + H+ -> oxidized Acid Blue 158 + H2O (highest decolorization activity (about 90% after 12 h)) [Bjerkandera adusta]; Cibacet Brilliant Blue BG + H2O2 + H+ -> oxidized Cibacet Brilliant Blue BG + H2O [Bjerkandera adusta]; commercial humic acid + H2O2 + H+ -> ? (81% activity compared to 2,4-dichlorophenol) [Bjerkandera adusta]; coniferyl alcohol + H2O2 + H+ -> ? (97% activity compared to 2,4-dichlorophenol) [Bjerkandera adusta]; coniferyl alcohol + H2O2 + H+ -> coniferaldehyde + H2O (97% activity compared to 2,4-dichlorophenol) [Bjerkandera adusta]; coniferyl alcohol + H2O2 + H+ -> coniferaldehyde + H2O (65% activity compared to 2,6-dimethoxyphenol) [Bjerkandera adusta]; guaiacol + H2O2 + H+ -> ? (91% activity compared to 2,4-dichlorophenol) [Bjerkandera adusta]; guaiacol + H2O2 + H+ -> oxidized guaiacol + H2O (55% activity compared to 2,6-dimethoxyphenol) [Bjerkandera adusta]; guaiacol + H2O2 + H+ -> oxidized guaicol + H2O (91% activity compared to 2,4-dichlorophenol) [Bjerkandera adusta]; humic acid + H2O2 + H+ -> oxidized humic acid + H2O (81% activity compared to 2,4-dichlorophenol) [Bjerkandera adusta]; humic acid + H2O2 + H+ -> oxidized humic acid + H2O (75% activity compared to 2,6-dimethoxyphenol) [Bjerkandera adusta]
Substrates and products: Indigo Carmine + H2O2 + H+ -> oxidized Indigo Carmine + H2O [Bjerkandera adusta]; L-DOPA + H2O2 + H+ -> ? (26% activity compared to 2,4-dichlorophenol) [Bjerkandera adusta]; L-DOPA + H2O2 + H+ -> oxidized L-DOPA + H2O (26% activity compared to 2,4-dichlorophenol) [Bjerkandera adusta]; L-DOPA + H2O2 + H+ -> oxidized L-DOPA + H2O (70% activity compared to 2,6-dimethoxyphenol) [Bjerkandera adusta]; Methyl Green + H2O2 + H+ -> oxidized Methyl Green + H2O [Bjerkandera adusta]; no activity with 2,4,6-trichlorophenol, 4-chlorophenol, and pentachlorophenol [Bjerkandera adusta, Bjerkandera adusta CX-9]; o-dianisidine + H2O2 + H+ -> ? (85% activity compared to 2,4-dichlorophenol) [Bjerkandera adusta]; pentachlorophenol + H2O2 + H+ -> oxidized pentachlorophenol + H2O (10% activity compared to 2,6-dimethoxyphenol) [Bjerkandera adusta]; Poly R-478 + H2O2 + H+ -> oxidized Poly R-478 + H2O [Bjerkandera adusta]; pyrogallol + H2O2 + H+ -> ? (80% activity compared to 2,4-dichlorophenol) [Bjerkandera adusta]; pyrogallol + H2O2 + H+ -> oxidized pyrogallol + H2O (80% activity compared to 2,4-dichlorophenol) [Bjerkandera adusta]; pyrogallol + H2O2 + H+ -> oxidized pyrogallol + H2O (52% activity compared to 2,6-dimethoxyphenol) [Bjerkandera adusta]; Reactive Dye Remazol Brilliant Violet 5R + H2O2 + H+ -> oxidized Reactive Dye Remazol Brilliant Violet 5R + H2O [Bjerkandera adusta]; Remazol Brilliant Blue Reactif + H2O2 + H+ -> oxidized Remazol Brilliant Blue Reactif + H2O [Bjerkandera adusta]; Remazol Brilliant Blue Reactif + H2O2 + H+ -> oxidized Remazol Brilliant Blue Reactif + H2O (highest decolorization activity (about 90% after 12 h)) [Bjerkandera adusta]; signayl alcohol + H2O2 + H+ -> oxidized signaldehyde + H2O (68% activity compared to 2,6-dimethoxyphenol) [Bjerkandera adusta]; signayl alcohol + H2O2 + H+ -> signaldehyde + H2O (94% activity compared to 2,4-dichlorophenol) [Bjerkandera adusta]; veratryl alcohol + H2O2 + H+ -> veratraldehyde + H2O (99% activity compared to 2,4-dichlorophenol) [Bjerkandera adusta, Bjerkandera adusta CX-9]; veratryl alcohol + H2O2 + H+ -> veratraldehyde + H2O (72% activity compared to 2,6-dimethoxyphenol) [Bjerkandera adusta, Bjerkandera adusta CX-9]; veratryl alcohol + H2O2 + H+ -> ? (99% activity compared to 2,4-dichlorophenol) [Bjerkandera adusta]
Cofactors: heme [Bjerkandera adusta]
Metals and ions: Ca2+ (118% activity at 5 mM) [Bjerkandera adusta]; Ca2+ (110% activity at 5 mM) [Bjerkandera adusta]; Co2+ (120% activity at 5 mM) [Bjerkandera adusta]; Cu2+ (114% activity at 5 mM) [Bjerkandera adusta]; Cu2+ (133% activity at 5 mM) [Bjerkandera adusta]; Fe2+ (109% activity at 5 mM) [Bjerkandera adusta]; K+ (125% activity at 5 mM) [Bjerkandera adusta]; Mg2+ (180% activity at 5 mM) [Bjerkandera adusta]; Mg2+ (180% activity at 5 mM. The addition of 5 mM of Mg2+ enhances the thermostability of the enzyme) [Bjerkandera adusta]; Mn2+ (112% activity at 5 mM) [Bjerkandera adusta]; Mn2+ (225% activity at 5 mM. The addition of 5 mM of Mn2+ enhances the thermostability of the enzyme) [Bjerkandera adusta]; not significantly affected by Mg2+, Ba2+, Li+, and K+ [Bjerkandera adusta]; not significantly affected by Zn2+, Fe2+, and Li+ [Bjerkandera adusta]; Zn2+ (104% activity at 5 mM) [Bjerkandera adusta]
Activators (+): H2O2 (the maximum activity is obtained with an initial H2O2 concentration of about 0.33 mM) [Bjerkandera adusta]
Inhibitors (-): 2-mercaptoethanol (55% residual activity at 1 mM; 70% residual activity at 1 mM) [Bjerkandera adusta]; Ag+ (50% residual activity at 5 mM; 82% residual activity at 5 mM) [Bjerkandera adusta]; Ba2+ (90% residual activity at 5 mM) [Bjerkandera adusta]; Cd2+ (complete inhibition at 5 mM) [Bjerkandera adusta]; Co2+ (66% residual activity at 5 mM) [Bjerkandera adusta]; dithiothreitol (65% residual activity at 1 mM; 81% residual activity at 1 mM) [Bjerkandera adusta]; Fe2+ (85% residual activity at 5 mM) [Bjerkandera adusta]; Hg2+ (complete inhibition at 5 mM) [Bjerkandera adusta]; hydroxylamine (10% residual activity at 2 mM; 25% residual activity at 2 mM) [Bjerkandera adusta]; L-cystine (10% residual activity at 2 mM; 25% residual activity at 2 mM) [Bjerkandera adusta]; potassium cyanide (3% residual activity at 10 mM; complete inhibition at 10 mM) [Bjerkandera adusta]; SDS (27% inhibition at 20 mM; 68% residual activity at 20 mM; 73% residual activity at 20 mM) [Bjerkandera adusta]; Sodium azide (5% residual activity at 10 mM; complete inhibition at 10 mM) [Bjerkandera adusta]; Zn2+ (88% residual activity at 5 mM) [Bjerkandera adusta]
IC50: 5 mM for Ag+ (at pH 4.0 and 50°C) [Bjerkandera adusta]
KM: 0.099 mM for 2,4-Dichlorophenol (at pH 4.0 and 30°C) [Bjerkandera adusta]; 0.099 mM for 2,4-Dichlorophenol (at pH 3.0 and 70°C) [Bjerkandera adusta]; 0.151 mM for 2,6-dimethoxyphenol (at pH 4.0 and 50°C) [Bjerkandera adusta]
kcat: 0.101 s-1 for 2,4-Dichlorophenol (at pH 4.0 and 30°C) [Bjerkandera adusta]; 0.101 s-1 for 2,4-Dichlorophenol (at pH 3.0 and 70°C) [Bjerkandera adusta]; 0.207 s-1 for 2,6-dimethoxyphenol (at pH 4.0 and 50°C) [Bjerkandera adusta]
kcat/KM: 1.02 mM-1 s-1 for 2,4-Dichlorophenol (at pH 3.0 and 70°C) [Bjerkandera adusta]; 1.0235 mM-1 s-1 for 2,4-Dichlorophenol (at pH 4.0 and 30°C) [Bjerkandera adusta]; 1.37 mM-1 s-1 for 2,6-dimethoxyphenol (at pH 4.0 and 50°C) [Bjerkandera adusta]
Specific activity: 9.12 µmol/min/mg (after 48fold purification, with 2,6-dimethoxyphenol as substrate, at pH 3.0 and 70°C) [Bjerkandera adusta]; 18.6 µmol/min/mg (after 60fold purification, with 2,6-dimethoxyphenol as substrate, at pH 4.0 and 50°C) [Bjerkandera adusta]
Subunits: monomer (1 * 45000, SDS-PAGE) [Bjerkandera adusta]; monomer (1 * 30000, SDS-PAGE) [Bjerkandera adusta]; monomer (1 * 45221, calculated from amino acid sequence) [Bjerkandera adusta]; monomer (1 * 30125, calculated from amino acid sequence) [Bjerkandera adusta]
pH optimum: 3 [Bjerkandera adusta]; 4 [Bjerkandera adusta]
Temperature optimum: 50 °C [Bjerkandera adusta]; 70 °C [Bjerkandera adusta]
pH stability: 2-4 (the enzyme maintains 50% of its original activity at pH 2.0 and 4.0 after incubation for 9 and 5 h at 50°C, respectively) [Bjerkandera adusta]; 3-5 (the enzyme maintains 50% of its original activity at pH 3.0 and 5.0 after incubation for 10 and 6 h at 40°C, respectively) [Bjerkandera adusta]
Thermal stability: 40-60 °C (the half-life times of the enzyme in the absence of 5 mM of Mg2+ are 6, 4, and 2 h at 40, 50, and 60°C, respectively) [Bjerkandera adusta]; 60 °C (the half-life times of the enzyme in the absence of 5 mM of Mg2+ are 6, 4, and 2 h at 40, 50, and 60 °C, respectively. The half-life time of the enzyme at 40, 50, and 60°C increases to 7, 5, and 3 h in the presence 5 mM of Mg2+, respectively) [Bjerkandera adusta]; 60-80 °C (the half-life times of the enzyme in the absence of 5 mM of Mn2+ are 8, 5, and 2 h at 60, 70, and 80°C, respectively. The half-life time of the purified peroxidase at 60, 70, and 80°C increases to 10, 7, and 4 h in the presence 5 mM of MnSO4, respectively) [Bjerkandera adusta]
Organic solvents: hexane (the enzyme retains at least 22% of the activity of incubation in the presence of 30% (v/v) hexane) [Bjerkandera adusta]; hexane (the enzyme retains at least 75% of the activity of incubation in the presence of 30% (v/v) hexane) [Bjerkandera adusta]; isopropanol (the enzyme retains at least 115% of the activity of incubation in the presence of 30% (v/v) isopropanol) [Bjerkandera adusta]; isopropanol (the enzyme retains at least 95% of the activity of incubation in the presence of 30% (v/v) isopropanol) [Bjerkandera adusta]
Purification: ammonium sulfate precipitation-dialysis, Mono-S Sepharose anion-exchange column chromatography, and Sephacryl S-200 gel filtration [Bjerkandera adusta]; ammonium sulfate precipitation-dialysis, Sepharose column chromatography, and Sephacryl S-200 gel filtration [Bjerkandera adusta]
Names used: DyP [Bjerkandera adusta]; LiP BA45 [Bjerkandera adusta]; MnP BA30 [Bjerkandera adusta]

Rekik, H.; Nadia, Z.J.; Bejar, W.; Kourdali, S.; Belhoul, M.; Hmidi, M.; Benkiar, A.; Badis, A.; Sallem, N.; Bejar, S.; Jaouadi, B. Characterization of a purified decolorizing detergent-stable peroxidase from Streptomyces griseosporeus SN9 (2015), Int. J. Biol. Macromol., 73, 253-263 .
Organisms: Streptomyces griseosporeus, Streptomyces griseosporeus SN9
Substrates and products: 2,2'-azino-bis(3-ethylbenzothiazoline-6-sulfonic acid) + H2O2 -> ? (about 92% activity compared to 2,4-dichlorophenol) [Streptomyces griseosporeus]; 2,4,6-trichlorophenol + H2O2 + H+ -> ? (about 63% activity compared to 2,4-dichlorophenol) [Streptomyces griseosporeus]; 2,4-dichlorophenol + H2O2 + H+ -> ? (100% activity) [Streptomyces griseosporeus]; 2,6-dimethoxyphenol + H2O2 + H+ -> ? [Streptomyces griseosporeus]; 4-chlorophenol + H2O2 + H+ -> ? (about 45% activity compared to 2,4-dichlorophenol) [Streptomyces griseosporeus]; Acid Blue 158 + H2O2 + H+ -> ? [Streptomyces griseosporeus]; Cibacet Brilliant Blue BG + H2O2 + H+ -> ? [Streptomyces griseosporeus]; guaiacol + H2O2 + H+ -> ? (about 27% activity compared to 2,4-dichlorophenol) [Streptomyces griseosporeus]; no activity with commercial humic acid [Streptomyces griseosporeus]; o-dianisidine + H2O2 + H+ -> ? (about 76% activity compared to 2,4-dichlorophenol) [Streptomyces griseosporeus]; pyrogallol + H2O2 + H+ -> ? (about 75% activity compared to 2,4-dichlorophenol) [Streptomyces griseosporeus]; Remazol Brilliant Blue Reactif + H2O2 + H+ -> ? [Streptomyces griseosporeus]
Cofactors: heme [Streptomyces griseosporeus]
Metals and ions: Ca2+ (about 116% activity at 1 mM) [Streptomyces griseosporeus]; Mn2+ (about 139% activity at 1 mM. The addition of 1 mM of Mn2+ also enhances the thermostability of the enzyme) [Streptomyces griseosporeus]; Cu2+, Mg2+, Zn2+, and Fe2+ do not exert significant effects on enzyme activity [Streptomyces griseosporeus]
Inhibitors (-): Ba2+ (about 85% inhibition at 1 mM) [Streptomyces griseosporeus]; Cd2+ (complete inhibition at 1 mM) [Streptomyces griseosporeus]; Co2+ (about 56% inhibition at 1 mM) [Streptomyces griseosporeus]; Hg2+ (complete inhibition at 1 mM) [Streptomyces griseosporeus]; potassium cyanide (13% inhibition at 1 mM) [Streptomyces griseosporeus]; Sodium azide (9% inhibition at 1 mM) [Streptomyces griseosporeus]
KM: 0.112 mM for 2,4-Dichlorophenol (at pH 8.5 and 25°C) [Streptomyces griseosporeus]; 0.458 mM for o-Dianisidine (at pH 8.5 and 25°C) [Streptomyces griseosporeus]
kcat: 0.0635 s-1 for 2,4-Dichlorophenol (at pH 8.5 and 25°C) [Streptomyces griseosporeus]; 1.17 s-1 for o-Dianisidine (at pH 8.5 and 25°C) [Streptomyces griseosporeus]
kcat/KM: 0.567 mM-1 s-1 for 2,4-Dichlorophenol (at pH 8.5 and 25°C) [Streptomyces griseosporeus]; 2.54 mM-1 s-1 for o-Dianisidine (at pH 8.5 and 25°C) [Streptomyces griseosporeus]
Localisation: extracellular [Streptomyces griseosporeus]
Subunits: monomer (1 * 43000, SDS-PAGE) [Streptomyces griseosporeus]
pH optimum: 8.5 [Streptomyces griseosporeus]
Temperature optimum: 65 °C [Streptomyces griseosporeus]
pH stability: 7-10 (the enzyme maintains 100% of its original activity at pH values between 7 and 10 after incubation for 48 h at 40°C) [Streptomyces griseosporeus]
Thermal stability: 60 °C (the half-life at 60°C is 120 min) [Streptomyces griseosporeus]
Stability: the enzyme shows high compatibility with EcoVax and Dipex as laundry detergents for 48 h at 40°C. The enzyme is highly stable against perfume and anti-redeposition agents, particularly 50 mM Na2CO3, and of cationic and other detergent compound, retaining 95, 104, 107, and 125% of its initial activity after treatment with 1% perfume, 50 mM hexadecyltrimethylammonium bromide, 1% (w/v) sodium tripolyphosphate, and 50 mM Na2CO3, respectively. [Streptomyces griseosporeus]
Purification: OH-40 column chromatography and UNO Q-6 column chromatography [Streptomyces griseosporeus]
Names used: LiP-SN [Streptomyces griseosporeus]

Chen, C.; Shrestha, R.; Jia, K.; Gao, P.F.; Geisbrecht, B.V.; Bossmann, S.H.; Shi, J.; Li, P. Characterization of dye-decolorizing peroxidase (DyP) from Thermomonospora curvata reveals unique catalytic properties of a-type DyPs (2015), J. Biol. Chem., 290, 23447-23463 .
Organisms: Thermomonospora curvata, Thermomonospora curvata DSM 43183
Protein: Tcur_2987 (D1A807) [Thermomonospora curvata, Thermomonospora curvata DSM 43183]
Substrates and products: 2,2'-azino-bis(3-ethylbenzothiazoline-6-sulfonic acid) + H2O2 + H+ -> ? [Thermomonospora curvata, Thermomonospora curvata DSM 43183]; catechol + H2O2 + H+ -> ? (low activity) [Thermomonospora curvata, Thermomonospora curvata DSM 43183]; guaiacol + H2O2 + H+ -> ? (low activity) [Thermomonospora curvata, Thermomonospora curvata DSM 43183]; guaiacylglycerol-beta-guaiacol ether + H2O2 + H+ -> ? [Thermomonospora curvata, Thermomonospora curvata DSM 43183]; hydroquinone + H2O2 + H+ -> ? [Thermomonospora curvata]; the enzyme is inactive toward 2,6-dimethoxyphenol, 2,4-dichlorophenol, veratryl alcohol, and Reactive Black 5 [Thermomonospora curvata, Thermomonospora curvata DSM 43183]; Reactive Blue 19 + H2O2 + H+ -> ? [Thermomonospora curvata]; Reactive Blue 4 + H2O2 + H+ -> ? [Thermomonospora curvata]; Reactive Blue 5 + H2O2 + H+ -> ? [Thermomonospora curvata]
Cofactors: heme [Thermomonospora curvata]
KM: 0.0052 mM for Reactive Blue 19 (wild type enzyme, at pH 3.0 and 22°C) [Thermomonospora curvata]; 0.015 mM for 2,2'-azino-bis(3-ethylbenzothiazoline-6-sulfonic acid) (wild type enzyme, at pH 3.0 and 22°C) [Thermomonospora curvata]; 0.033 mM for H2O2 (with hydroquinone as cosubstrate, wild type enzyme, at pH 3.0 and 22°C) [Thermomonospora curvata]; 0.043 mM for Reactive Blue 5 (wild type enzyme, at pH 3.0 and 22°C) [Thermomonospora curvata]; 0.077 mM for H2O2 (with guaiacol as cosubstrate, wild type enzyme, at pH 3.0 and 22°C) [Thermomonospora curvata]; 0.084 mM for H2O2 (with 2,2'-azino-bis(3-ethylbenzothiazoline-6-sulfonic acid) as cosubstrate, wild type enzyme, at pH 3.0 and 22°C) [Thermomonospora curvata]; 0.17 mM for Reactive Blue 4 (wild type enzyme, at pH 3.0 and 22°C) [Thermomonospora curvata]; 0.28 mM for guaiacol (mutant enzyme D220A, at pH 3.0 and 22°C) [Thermomonospora curvata]; 0.37 mM for guaiacol (wild type enzyme, at pH 3.0 and 22°C) [Thermomonospora curvata]; 0.66 mM for guaiacol (mutant enzyme H312C, at pH 3.0 and 22°C) [Thermomonospora curvata]; 2 mM for H2O2 (with guaiacol as cosubstrate, mutant enzyme D220A, at pH 3.0 and 22°C) [Thermomonospora curvata]; 6.3 mM for hydroquinone (wild type enzyme, at pH 3.0 and 22°C) [Thermomonospora curvata]; 11 mM for H2O2 (with guaiacol as cosubstrate, mutant enzyme H312C, at pH 3.0 and 22°C) [Thermomonospora curvata]; 19 mM for catechol (wild type enzyme, at pH 3.0 and 22°C) [Thermomonospora curvata]
kcat: 0.33 s-1 for guaiacol (wild type enzyme, at pH 3.0 and 22°C) [Thermomonospora curvata]; 0.36 s-1 for H2O2 (with guaiacol as cosubstrate, wild type enzyme, at pH 3.0 and 22°C) [Thermomonospora curvata]; 0.52 s-1 for guaiacol (mutant enzyme H312C, at pH 3.0 and 22°C) [Thermomonospora curvata]; 0.58 s-1 for guaiacol (mutant enzyme D220A, at pH 3.0 and 22°C) [Thermomonospora curvata]; 0.58 s-1 for H2O2 (with guaiacol as cosubstrate, mutant enzyme H312C, at pH 3.0 and 22°C) [Thermomonospora curvata]; 0.59 s-1 for H2O2 (with guaiacol as cosubstrate, mutant enzyme D220A, at pH 3.0 and 22°C) [Thermomonospora curvata]; 24 s-1 for catechol (wild type enzyme, at pH 3.0 and 22°C) [Thermomonospora curvata]; 27 s-1 for H2O2 (with hydroquinone as cosubstrate, wild type enzyme, at pH 3.0 and 22°C) [Thermomonospora curvata]; 29 s-1 for Reactive Blue 5 (wild type enzyme, at pH 3.0 and 22°C) [Thermomonospora curvata]; 31 s-1 for hydroquinone (wild type enzyme, at pH 3.0 and 22°C) [Thermomonospora curvata]; 41 s-1 for Reactive Blue 19 (wild type enzyme, at pH 3.0 and 22°C) [Thermomonospora curvata]; 110 s-1 for Reactive Blue 4 (wild type enzyme, at pH 3.0 and 22°C) [Thermomonospora curvata]; 260 s-1 for 2,2'-azino-bis(3-ethylbenzothiazoline-6-sulfonic acid) (wild type enzyme, at pH 3.0 and 22°C) [Thermomonospora curvata]; 280 s-1 for H2O2 (with 2,2'-azino-bis(3-ethylbenzothiazoline-6-sulfonic acid) as cosubstrate, wild type enzyme, at pH 3.0 and 22°C) [Thermomonospora curvata]
kcat/KM: 0.053 mM-1 s-1 for H2O2 (with guaiacol as cosubstrate, mutant enzyme H312C, at pH 3.0 and 22°C) [Thermomonospora curvata]; 0.21 mM-1 s-1 for H2O2 (with guaiacol as cosubstrate, mutant enzyme D220A, at pH 3.0 and 22°C) [Thermomonospora curvata]; 0.79 mM-1 s-1 for guaiacol (mutant enzyme H312C, at pH 3.0 and 22°C) [Thermomonospora curvata]; 0.88 mM-1 s-1 for guaiacol (wild type enzyme, at pH 3.0 and 22°C) [Thermomonospora curvata]; 1.5 mM-1 s-1 for catechol (wild type enzyme, at pH 3.0 and 22°C) [Thermomonospora curvata]; 2.1 mM-1 s-1 for guaiacol (mutant enzyme D220A, at pH 3.0 and 22°C) [Thermomonospora curvata]; 4.7 mM-1 s-1 for H2O2 (with guaiacol as cosubstrate, wild type enzyme, at pH 3.0 and 22°C) [Thermomonospora curvata]; 4.8 mM-1 s-1 for hydroquinone (wild type enzyme, at pH 3.0 and 22°C) [Thermomonospora curvata]; 650 mM-1 s-1 for Reactive Blue 4 (wild type enzyme, at pH 3.0 and 22°C) [Thermomonospora curvata]; 660 mM-1 s-1 for Reactive Blue 5 (wild type enzyme, at pH 3.0 and 22°C) [Thermomonospora curvata]; 820 mM-1 s-1 for H2O2 (with hydroquinone as cosubstrate, wild type enzyme, at pH 3.0 and 22°C) [Thermomonospora curvata]; 3400 mM-1 s-1 for H2O2 (with 2,2'-azino-bis(3-ethylbenzothiazoline-6-sulfonic acid) as cosubstrate, wild type enzyme, at pH 3.0 and 22°C) [Thermomonospora curvata]; 7800 mM-1 s-1 for Reactive Blue 19 (wild type enzyme, at pH 3.0 and 22°C) [Thermomonospora curvata]; 17000 mM-1 s-1 for 2,2'-azino-bis(3-ethylbenzothiazoline-6-sulfonic acid) (wild type enzyme, at pH 3.0 and 22°C) [Thermomonospora curvata]
Variants: D220A (the catalytic efficiency of the mutant toward H2O2 drops by 22fold compared to the wild type enzyme) [Thermomonospora curvata]; D220F (the mutant shows reduced activity compared to the wild type enzyme) [Thermomonospora curvata]; D220G (the mutant shows reduced activity compared to the wild type enzyme) [Thermomonospora curvata]; D220H (the mutant shows reduced activity compared to the wild type enzyme) [Thermomonospora curvata]; D220K (the mutant shows reduced activity compared to the wild type enzyme) [Thermomonospora curvata]; D220N (the mutant shows reduced activity compared to the wild type enzyme) [Thermomonospora curvata]; H312A (inactive) [Thermomonospora curvata]; H312C (the catalytic efficiency of the mutant toward H2O2 drops by 88fold compared to the wild type enzyme) [Thermomonospora curvata]; R327A (inactive) [Thermomonospora curvata]
Subunits: x * 42200, calculated from amino acid sequence [Thermomonospora curvata]
pH optimum: 3 [Thermomonospora curvata]
Thermal stability: 60 °C (the enzyme retains about 70% maximal activity after incubation at 60°C for 1 h) [Thermomonospora curvata]
Cloning: expressed in Escherichia coli BL21(DE3) cells [Thermomonospora curvata]
Purification: Ni-NTA column chromatography [Thermomonospora curvata]
Names used: dye-decolorizing peroxidase [Thermomonospora curvata]; DyP [Thermomonospora curvata]

Sugawara, K.; Nishihashi, Y.; Narioka, T.; Yoshida, T.; Morita, M.; Sugano, Y. Characterization of a novel DyP-type peroxidase from Streptomyces avermitilis (2017), J. Biosci. Bioeng., 123, 425-430 .
Organisms: Streptomyces avermitilis, Streptomyces avermitilis ATCC31267
Substrates and products: 2,2'-azino-bis(3-ethylbenzothiazoline-6-sulfonic acid) + H2O2 -> ? [Streptomyces avermitilis, Streptomyces avermitilis ATCC31267]; 2,6-dimethoxyphenol + H2O2 + H+ -> ? [Streptomyces avermitilis, Streptomyces avermitilis ATCC31267]; Acid Blue 324 + H2O2 + H+ -> ? (efficient substrate) [Streptomyces avermitilis, Streptomyces avermitilis ATCC31267]; Reactive Blue 19 + H2O2 + H+ -> ? (low activity) [Streptomyces avermitilis, Streptomyces avermitilis ATCC31267]
Cofactors: heme [Streptomyces avermitilis]
KM: 0.061 mM for Acid Blue 324 (at pH 4.5 and 30°C) [Streptomyces avermitilis]; 0.79 mM for 2,2'-azino-bis(3-ethylbenzothiazoline-6-sulfonic acid) (at pH 4.5 and 30°C) [Streptomyces avermitilis]; 1.46 mM for 2,6-dimethoxyphenol (at pH 4.0 and 30°C) [Streptomyces avermitilis]
kcat: 0.097 s-1 for 2,6-dimethoxyphenol (at pH 4.0 and 30°C) [Streptomyces avermitilis]; 0.78 s-1 for Acid Blue 324 (at pH 4.5 and 30°C) [Streptomyces avermitilis]; 1.21 s-1 for 2,2'-azino-bis(3-ethylbenzothiazoline-6-sulfonic acid) (at pH 4.5 and 30°C) [Streptomyces avermitilis]
kcat/KM: 0.0668 mM-1 s-1 for 2,6-dimethoxyphenol (at pH 4.0 and 30°C) [Streptomyces avermitilis]; 1.71 mM-1 s-1 for 2,2'-azino-bis(3-ethylbenzothiazoline-6-sulfonic acid) (at pH 4.5 and 30°C) [Streptomyces avermitilis]; 12.4 mM-1 s-1 for Acid Blue 324 (at pH 4.5 and 30°C) [Streptomyces avermitilis]
Specific activity: 0.022 µmol/min/mg (enzyme from supernatant, at pH 4.0 and 30°C) [Streptomyces avermitilis]; 3.08 µmol/min/mg (after 140fold purification, at pH 4.0 and 30°C) [Streptomyces avermitilis]
Subunits: monomer (1 * 50000, SDS-PAGE) [Streptomyces avermitilis]
Molecular weight: 55000 Da (gel filtration) [Streptomyces avermitilis]
pH optimum: 4-4.5 [Streptomyces avermitilis]
Thermal stability: 30-60 °C (the enzyme retains almost of its initial activity against ABTS and DMP after incubation at 30°C and 40°C for 120 min. The peroxidase activity significantly decreases after incubating at 50°C for 60 min, and is almost completely lost following incubation at 60°C for 30 min) [Streptomyces avermitilis]
Purification: Ni-NTA column chromatography and Superdex 75 gel filtration [Streptomyces avermitilis]
Names used: DyP-type peroxidase [Streptomyces avermitilis]; DyP2 [Streptomyces avermitilis]

Colpa, D.; Fraaije, M.; Van Bloois, E. DyP-type peroxidases A promising and versatile class of enzymes (2014), J. Ind. Microbiol. Biotechnol., 41, 1-7 .
Organisms: Bjerkandera adusta, Bjerkandera adusta Dec1
Protein: dyp (Q8WZK8) (formerly called Thanatephorus cucumeris Dec 1 and Geotrichum candidum Dec 1) [Bjerkandera adusta, Bjerkandera adusta Dec1]
Cofactors: heme [Bjerkandera adusta]
Names used: DyP [Bjerkandera adusta]; DyP-type peroxidase [Bjerkandera adusta]

Liers, C.; Aranda, E.; Strittmatter, E.; Piontek, K.; Plattner, D.; Zorn, H.; Ullrich, R.; Hofrichter, M. Phenol oxidation by DyP-type peroxidases in comparison to fungal and plant peroxidases (2014), J. Mol. Catal. B, 103, 41-46 .
Organisms: Auricularia auricula-judae, Exidia glandulosa, Mycena epipterygia, Mycetinis scorodonius
Protein: dyp1 (I2DBY1) [Auricularia auricula-judae]; dyp1 (I2DBY2) [Exidia glandulosa]
Substrates and products: 2,2'-azino-bis(3-ethylbenzothiazoline-6-sulfonic acid) + H2O2 -> ? [Exidia glandulosa, Mycetinis scorodonius, Auricularia auricula-judae, Mycena epipterygia]; 2,6-dimethoxyphenol + H2O2 + H+ -> ? [Exidia glandulosa, Mycetinis scorodonius, Auricularia auricula-judae, Mycena epipterygia]; 4-bromophenol + H2O2 + H+ -> ? [Exidia glandulosa, Mycetinis scorodonius, Auricularia auricula-judae, Mycena epipterygia]; 4-chlorophenol + H2O2 + H+ -> ? [Exidia glandulosa, Mycetinis scorodonius, Auricularia auricula-judae, Mycena epipterygia]; 4-hydroxyacetophenone + H2O2 + H+ -> ? [Exidia glandulosa, Mycetinis scorodonius, Auricularia auricula-judae, Mycena epipterygia]; 4-hydroxybenzoic acid + H2O2 + H+ -> ? [Exidia glandulosa, Mycetinis scorodonius, Auricularia auricula-judae, Mycena epipterygia]; 4-hydroxybenzonitrile + H2O2 + H+ -> ? [Exidia glandulosa, Mycetinis scorodonius, Auricularia auricula-judae, Mycena epipterygia]; 4-methoxyphenol + H2O2 + H+ -> ? [Exidia glandulosa, Mycetinis scorodonius, Auricularia auricula-judae, Mycena epipterygia]; 4-nitrophenol + H2O2 + H+ -> ? [Exidia glandulosa, Mycetinis scorodonius, Auricularia auricula-judae, Mycena epipterygia]; phenol + H2O2 + H+ -> ? [Exidia glandulosa, Mycetinis scorodonius, Auricularia auricula-judae, Mycena epipterygia]
Cofactors: heme [Exidia glandulosa, Mycetinis scorodonius, Auricularia auricula-judae, Mycena epipterygia]
Subunits: x * 56000, SDS-PAGE [Exidia glandulosa]; x * 69000, SDS-PAGE [Mycetinis scorodonius]; x * 51000, isoform DyP I, SDS-PAGE [Auricularia auricula-judae]; x * 43000, isoform DyP II, SDS-PAGE [Auricularia auricula-judae]; x * 61000, SDS-PAGE [Mycena epipterygia]
Names used: DyP [Exidia glandulosa, Mycetinis scorodonius, Mycena epipterygia]; DyP I [Auricularia auricula-judae]; DyP II [Auricularia auricula-judae]; DyP-type peroxidase [Exidia glandulosa, Mycetinis scorodonius, Auricularia auricula-judae, Mycena epipterygia]

Baratto, M.C.; Sinicropi, A.; Linde, D.; Saez-Jimenez, V.; Sorace, L.; Ruiz-Duenas, F.J.; Martinez, A.T.; Basosi, R.; Pogni, R. Redox-active sites in Auricularia auricula-judae dye-decolorizing peroxidase and several directed variants a multifrequency EPR study (2015), J. Phys. Chem. B, 119, 13583-13592 .
Organisms: Auricularia auricula-judae
Protein: dyp1 (I2DBY1)
Natural substrates and products: Reactive Blue 5 + H2O2 -> phthalate + 2,2'-disulfonyl azobenzene + 3-((4-amino-6-chloro-1,3,5-triazin-2-yl)amino)benzenesulfonate + H2O
Substrates and products: 2,2'-azino-bis(3-ethylbenzothiazoline-6-sulfonic acid) + H2O2 -> ?; 2,6-dimethoxyphenol + H2O2 + H+ -> ?; guaiacol + H2O2 + H+ -> ?
Cofactors: heme
Activators (+): peroxide
pH optimum: 3
Cloning: expressed in Escherichia coli
Names used: DyP

Yu, W.; Liu, W.; Huang, H.; Zheng, F.; Wang, X.; Wu, Y.; Li, K.; Xie, X.; Jin, Y. Application of a novel alkali-tolerant thermostable DyP-type peroxidase from Saccharomonospora viridis DSM 43017 in biobleaching of eucalyptus kraft pulp (2014), PLoS ONE, 9, e110319 .
Organisms: Saccharomonospora viridis, Saccharomonospora viridis DSM 43017
Protein: dyp (T1SP91) [Saccharomonospora viridis, Saccharomonospora viridis DSM 43017]
Substrates and products: 2,6-dimethoxyphenol + H2O2 + H+ -> ? (0.5% activity compared to Brilliant Green) [Saccharomonospora viridis]; Azure B + H2O2 + H+ -> ? (13.2% activity compared to Brilliant Green) [Saccharomonospora viridis]; Brilliant Green + H2O2 + H+ -> ? (100% activity) [Saccharomonospora viridis, Saccharomonospora viridis DSM 43017]; Crystal Violet + H2O2 + H+ -> ? (33.6% activity compared to Brilliant Green) [Saccharomonospora viridis]; Malachite Green + H2O2 + H+ -> ? (68.6% activity compared to Brilliant Green) [Saccharomonospora viridis]; Reactive Black 5 + H2O2 + H+ -> ? (7.8% activity compared to Brilliant Green) [Saccharomonospora viridis, Saccharomonospora viridis DSM 43017]; Reactive Blue 19 + H2O2 -> ? (10.5% activity compared to Brilliant Green) [Saccharomonospora viridis, Saccharomonospora viridis DSM 43017]; Reactive Green 19 + H2O2 + H+ -> ? (10.8% activity compared to Brilliant Green) [Saccharomonospora viridis, Saccharomonospora viridis DSM 43017]; Reactive Red 120 + H2O2 + H+ -> ? (5.6% activity compared to Brilliant Green) [Saccharomonospora viridis]; Reactive Yellow 2 + H2O2 + H+ -> ? (39.7% activity compared to Brilliant Green) [Saccharomonospora viridis, Saccharomonospora viridis DSM 43017]; veratryl alcohol + H2O2 + H+ -> ? (0.2% activity compared to Brilliant Green) [Saccharomonospora viridis]
Cofactors: heme [Saccharomonospora viridis]
Metals and ions: 2-mercaptoethanol (847.9% activity at 5 mM) [Saccharomonospora viridis]; Al3+ (127.6% activity at 5 mM) [Saccharomonospora viridis]; Co2+ (116.9% activity at 5 mM) [Saccharomonospora viridis]; not influenced by Zn2+, Ba2+, Mg2+, Fe2+, and EDTA [Saccharomonospora viridis]
Inhibitors (-): Ca2+ (84.7% residual activity at 5 mM) [Saccharomonospora viridis]; Fe3+ (35.9% residual activity at 5 mM) [Saccharomonospora viridis]; Li+ (87% residual activity at 5 mM) [Saccharomonospora viridis]; Mn2+ (92.3% residual activity at 5 mM) [Saccharomonospora viridis]; SDS (no activity at 5 mM SDS) [Saccharomonospora viridis]
KM: 0.05887 mM for Brilliant Green (at pH 7.0 and 70°C) [Saccharomonospora viridis]; 0.1872 mM for Reactive Yellow 2 (at pH 7.0 and 70°C) [Saccharomonospora viridis]; 0.2102 mM for Reactive Blue 19 (at pH 7.0 and 70°C) [Saccharomonospora viridis]
Specific activity: 0.8 µmol/min/mg (enzyme from lysate supernatant, at pH 7.0 and 70°C) [Saccharomonospora viridis]; 17.8 µmol/min/mg (after 22.3fold purification at pH 7.0 and 70°C) [Saccharomonospora viridis]
Subunits: x * 45000, SDS-PAGE [Saccharomonospora viridis]; x * 44500, calculated from amino acid sequence [Saccharomonospora viridis]
pH optimum: 7 [Saccharomonospora viridis]
pH range: 4-9 (the enzyme shows more than 35% activity at pH 4.0-9.0) [Saccharomonospora viridis]
Temperature optimum: 70 °C [Saccharomonospora viridis]
Temperature range: 50-80 °C (the enzyme retains about 63% of its maximum activity at 50-80°C) [Saccharomonospora viridis]
pI: 5.2 (isoelectric focusing) [Saccharomonospora viridis]
pH stability: 5-10 (the enzyme shows more than 80% activity after incubation at pH 5.0-10.0 for 1 h at 37°C) [Saccharomonospora viridis]
Thermal stability: 70 °C (the enzyme shows more than 60% activity after incubation at 70°C for 2 h at pH 7.0) [Saccharomonospora viridis]
Cloning: expressed in Escherichia coli BL21 cells [Saccharomonospora viridis]
Purification: Ni-NTA agarose column chromatography and Superdex G-75 gel filtration [Saccharomonospora viridis]
Application: paper production (the enzyme has an accelerated action during the biobleaching of eucalyptus kraft pulp) [Saccharomonospora viridis]
Names used: DyP [Saccharomonospora viridis]; DyP-type peroxidase [Saccharomonospora viridis]